Evi1 forms a bridge between the epigenetic machinery and signaling pathways
Evi1 forms a bridge between the epigenetic machinery and signaling pathways. Akihide Yoshimi, et al. Oncotarget. 2011 Jul;2(7):575-586. PMC3248179, F2

An activated tyrosine kinase receptor induces class IA PI3K activation, which in turn phosphorylates the lipid phosphatidyl-inositol bisphosphate (PIP2) to generate phosphatidyl-inositol triphoshate (PIP3). PIP3 recruits PDK1 and AKT to the plasma membrane, where PDK1 phosphorylates AKT on Thr308. The phosphorylation of AKT on Ser473 is mediated by PDK2 and controls AKT activity. AKT phosphorylates a wide variety of substrates, including FOXO transcription factors, Bad, p27kip1, p21Cip, GSK-3β, MDM2, and TSC2. AKT-driven TSC1/TSC2 complex inactivation leads to the accumulation of GTP-bound Rheb. Rheb-GTP then activates mTORC1. mTORC1 regulates protein synthesis by regulating p70S6K and 4E-BP1. In this pathway, PTEN phosphatase acts as a negative regulator through dephosphorylation of PIP3 at the 3’position.

Automatic matches of the figure's words to Homo sapiens gene names (unchecked): PTEN, TSC2, PDK2, RHEB
Automatic matches of the figure's words to Mus musculus gene names (unchecked): Pten, Tsc2, Pdk2, Rheb, Mtor
